Pathway figure: Schematic illustartion of microglial (A) and astrocytic (B) events taking place in the spinal cord in neuropathic pain
Paper: Glial Cells and Chronic Pain. ROMAIN-DANIEL GOSSELIN, et al. Neuroscientist. ;16(5):519-531. PMC3017463, F4
Automatic matches of the figure's words to Homo sapiens gene names (unchecked): CX3CL1, CCL2, BDNF

Caption: Schematic illustartion of microglial (A) and astrocytic (B) events taking place in the spinal cord in neuropathic pain. A: In chronic neuropathic pain, under the influence of neuronal factors (such as CX3CL1, ATP or neuromediators), microglia undergoes changes in phenotype including an activation of p38 MAPK pathway. So-called activated microglia releases factors (such as cytokines) that in turn reinforce nociception by reducing the potency of GABAergic inhibition, sensitizing spinal neurons and activating astrocytes. B: An astrocytic activation also occurs (characterized by an activation of the intracellular JNK pathway) consequently to both neuronal releases of high amounts of neuromediators and microglial production of cytokines such as TNF-α. As a result of astrocyte reaction, a reduction of glutamate scavenging capacity together with an increase in GABA uptake reinforces pain signaling as well. Furthermore, reactive astrocyte release cytokines such as CCL2, participating in the loss of the GABAergic inhibition.
